2-anthramine
Drosophila melanogaster, Comparative Toxicogenomics Database, MeSH C006593

Interactions in context:
- [MEI-9 co-treated with MEI-41] affects the susceptibility to 2-anthramine (PMID 7694108)
